Relations of Homo sapiens PDE3A in Comparative Toxicogenomics Database, through Pathway Commons
This database curates links between chemicals and genes. Its gene-to-gene pairs are inferred by rule, often only because both genes are linked to the same chemical, so the cited papers may not show a direct effect.

PDE3A has its expression controlled by NOG [PMID 27188386]; PPARA [PMID 19710929].
PDE3A is affected by 17alpha-ethynylestradiol [PMID 18936297]; Aflatoxin B2 alpha [PMID 30157460]; Arsenic [PMID 24525453]; CGP 52608 [PMID 28238834]; Dasatinib [PMID 20579391]; FR900359 [PMID 37730182]; Licochalcone B [PMID 33647349]; Olprinone hydrochloride [PMID 16325808]; S-(1,2-dichlorovinyl)-L-cysteine [PMID 35811015]; aflatoxin B1 [PMID 27153756]; benzo[a]pyrene [PMID 22178795, 27901495]; benzo[a]pyrene diol epoxide I [PMID 19150397]; birabresib [PMID 35486664]; bisphenol A [PMID 31601247, 33376534]; butanal [PMID 26079696]; calcitriol [PMID 21592394]; chromium(6+) [PMID 17382205]; cisplatin [PMID 27392435]; cobalt dichloride [PMID 19320972]; coumarin [PMID 35688186]; crocidolite asbestos [PMID 29523930]; dorsomorphin [PMID 27188386]; doxorubicin [PMID 29803840]; entinostat [PMID 26272509, 27188386]; ivermectin [PMID 32959892].
PDE3A is affected by leflunomide [PMID 28988120]; mercury dibromide [PMID 26272509, 27188386]; nickel sulfate [PMID 17382205]; panobinostat [PMID 26272509, 27188386]; pentanal [PMID 26079696]; phenylmercury acetate [PMID 26272509, 27188386]; pirinixic acid [PMID 19710929]; polychlorobiphenyl [PMID 21334430]; potassium chromate [PMID 17382205]; ribonucleotide; roflumilast [PMID 15901792]; silicon dioxide [PMID 25895662]; sodium arsenite [PMID 34032870]; sulforaphane [PMID 31838189]; sunitinib [PMID 31533062]; testosterone [PMID 21592394]; trichostatin A [PMID 26272509, 27188386]; tris(2-butoxyethyl) phosphate [PMID 29024780]; valproic acid [PMID 23179753, 24383497, 25979313, 26272509, 27188386, 28001369 and 1 more]; vorinostat [PMID 26272509, 27188386].
PDE3A is in a complex with RORA.